Reaction: NAD+ + H2O + o-Nitrobenzaldehyde <-> NADH + H+ + o-Nitrobenzoate (SABIO-RK)
MetaNetX Reaction: MNXR133077

Homo sapiens: aldehyde dehydrogenase (NAD+) (EC 1.2.1.3), ALDH2 (P05091). Source: Kinetics and Specificity of Human Liver Aldehyde Dehydrogenases toward Aliphatic, Aromatic, and Fused Polycyclic Aldehydes (PMID 8605195).
  - H2O + o-Nitrobenzaldehyde + NAD+ => o-Nitrobenzoate + NADH + H+; tissue liver; pH 9.5, 25 °C; kcat 1.233 ± 0.15 s^-1, Km(o-Nitrobenzaldehyde) 6.3e-09 ± 6e-10 M